argan oil
Rattus norvegicus, Comparative Toxicogenomics Database, MeSH C555574

Interactions in context:
- argan oil promotes the reaction [Glucose results in increased expression of ADIPOQ protein] (PMID 29165388)
- argan oil inhibits the reaction [Hydrogen Peroxide results in decreased expression of ALB protein] (PMID 29463041)
- [Clove Oil co-treated with argan oil] inhibits the reaction [Hydrogen Peroxide results in decreased expression of ALB protein] (PMID 29463041)
- argan oil inhibits the reaction [Glucose results in increased expression of BDKRB1 protein] (PMID 29165388)
- argan oil inhibits the reaction [Dietary Fats results in decreased activity of CAT protein] (PMID 25694362)
- argan oil inhibits the reaction [Hydrogen Peroxide results in increased expression of GPT protein] (PMID 29463041)
- [Clove Oil co-treated with argan oil] inhibits the reaction [Hydrogen Peroxide results in increased expression of GPT protein] (PMID 29463041)
- argan oil inhibits the reaction [Dietary Fats results in increased expression of INS1 protein] (PMID 25694362)
- argan oil inhibits the reaction [Glucose results in increased expression of INS1 protein] (PMID 29165388)
- argan oil inhibits the reaction [Glucose results in increased expression of LEP protein] (PMID 29165388)

Effects on cell and tissue processes:
- argan oil inhibits the reaction [Glucose affects behavioral response to pain] (PMID 29165388)
- argan oil inhibits the reaction [[Dietary Fats affects cholesterol metabolic process] which results in increased abundance of Cholesterol], in Serum (PMID 25694362)
- argan oil inhibits the reaction [[Dietary Fats affects cholesterol metabolic process] which results in increased abundance of Cholesterol, LDL], in Serum (PMID 25694362)
- argan oil inhibits the reaction [[Hydrogen Peroxide affects cholesterol metabolic process] which results in decreased abundance of Cholesterol, HDL], in Blood (PMID 29463041)
- argan oil inhibits the reaction [[Hydrogen Peroxide affects cholesterol metabolic process] which results in increased abundance of Cholesterol], in Blood (PMID 29463041)
- argan oil inhibits the reaction [[Hydrogen Peroxide affects cholesterol metabolic process] which results in increased abundance of Cholesterol, LDL], in Blood (PMID 29463041)
- [Clove Oil co-treated with argan oil] inhibits the reaction [[Hydrogen Peroxide affects cholesterol metabolic process] which results in increased abundance of Cholesterol], in Blood (PMID 29463041)
- [Clove Oil co-treated with argan oil] inhibits the reaction [[Hydrogen Peroxide affects cholesterol metabolic process] which results in increased abundance of Cholesterol, HDL], in Blood (PMID 29463041)
- Clove Oil inhibits the reaction [argan oil inhibits the reaction [[Hydrogen Peroxide affects cholesterol metabolic process] which results in decreased abundance of Cholesterol, HDL]], in Blood (PMID 29463041)
- argan oil inhibits the reaction [[Dietary Fats affects hydrogen peroxide metabolic process] which results in increased abundance of Hydrogen Peroxide], in Plasma (PMID 25694362)
- argan oil inhibits the reaction [Carrageenan results in increased inflammatory response], in Foot (PMID 31573102)
- argan oil inhibits the reaction [[Dietary Fats affects lipid catabolic process] which results in increased abundance of Thiobarbituric Acid Reactive Substances], in Plasma (PMID 25694362)
- argan oil inhibits the reaction [Glucose results in increased NAD(P)H oxidase H2O2-forming activity], in Aorta (PMID 27161594)
- [argan oil co-treated with Glucose] affects regulation of cell size, in Epididymis, Adipocytes (PMID 29165388)
- argan oil inhibits the reaction [Glucose affects regulation of systemic arterial blood pressure], in Heart (PMID 29165388)
- argan oil inhibits the reaction [[Glucose affects superoxide anion generation] which results in increased abundance of Superoxides], in Aorta (PMID 27161594)
- argan oil inhibits the reaction [[Glucose affects superoxide anion generation] which results in increased abundance of Superoxides], in Aorta, Thoracic (PMID 29165388)
- argan oil inhibits the reaction [[Glucose affects superoxide anion generation] which results in increased abundance of Superoxides], in Muscle, Skeletal (PMID 29165388)
- argan oil inhibits the reaction [[Glucose affects superoxide anion generation] which results in increased abundance of Superoxides], in Epididymis (PMID 29165388)
- argan oil inhibits the reaction [Dietary Fats results in decreased superoxide dismutase activity], in Plasma (PMID 25694362)
- [argan oil co-treated with Glucose] results in decreased superoxide-generating NADPH oxidase activity, in Epididymis (PMID 29165388)
- argan oil inhibits the reaction [Glucose results in increased superoxide-generating NADPH oxidase activity], in Aorta, Thoracic (PMID 29165388)
- argan oil inhibits the reaction [Glucose results in increased superoxide-generating NADPH oxidase activity], in Muscle, Skeletal (PMID 29165388)
- argan oil inhibits the reaction [[Glucose affects triglyceride biosynthetic process] which results in increased abundance of Triglycerides], in Plasma (PMID 29165388)
- argan oil inhibits the reaction [[Hydrogen Peroxide affects triglyceride metabolic process] which results in increased abundance of Triglycerides], in Blood (PMID 29463041)
- [Clove Oil co-treated with argan oil] inhibits the reaction [[Hydrogen Peroxide affects triglyceride metabolic process] which results in increased abundance of Triglycerides], in Blood (PMID 29463041)
- argan oil inhibits the reaction [[Hydrogen Peroxide affects urea metabolic process] which results in increased abundance of Urea], in Blood (PMID 29463041)
- [Clove Oil co-treated with argan oil] inhibits the reaction [[Hydrogen Peroxide affects urea metabolic process] which results in increased abundance of Urea], in Blood (PMID 29463041)
